Pathway figure: Metabolism, oxidative stress and neurotoxicity pathway
Paper: Physical Exercise and Alzheimer’s Disease: Effects on Pathophysiological Molecular Pathways of the Disease. Susana López-Ortiz, et al. Int J Mol Sci. 2021 Mar;22(6):2897. PMC7999827, F6

Caption: Metabolism, oxidative stress and neurotoxicity pathway. Abnormal accumulation of Aβ plaques, loss of mitochondrial function, increased production of ROS, metal dyshomeostasis, and diminished antioxidant protection mechanisms are all occurring during the progression of AD pathophysiology. Mitochondria participate in multiple cellular/molecular activities, such as energy metabolism, ATP synthesis, Ca2+signaling, and iron (among other metals) homeostasis. Therefore, neuronal viability is greatly dependent on mitochondrial activity. Thus, mitochondrial deficiencies are frequently detected in neurodegenerative diseases, including AD. Since mitochondria are the primary source of ROS, any abnormality in the proper function of the electron transport chain results in damage of a number of biomolecules (i.e., proteins, lipids, nucleic acids). In patients with AD, Aβ accumulation is associated with impairment of mitochondrial activity, decreased oxidative phosphorylation, and ROS generation. As a result, a reduction of energy supplies is observed. In AD brains, ROS levels are significantly more elevated than in healthy brains. During the generation of Aβ plaques, several ROS species are produced; particularly, H2O2 is one of the most relevant ROS species. The ROS/H2O2 production further triggers production and aggregation of Aβ, which, in turn, can lead to ROS/H2O2 generation. Bidirectional interactions between ROS and Ca2+signaling pathways are typical: ROS is able to modulate cellular Ca2+signaling, which in turn is crucial for ROS production. Hence, increased levels of Ca2+ activate the enzymes responsible for the creation of ROS and free radicals. The ROS-Ca2+ interplay participates in several pathophysiological conditions, for instance AD, Parkinson’s disease, inflammatory diseases, and cancer. AD patients also show altered homeostasis of metals, including iron, copper, or zinc, that damages the cell redox system and promotes oxidative load as well as an increased deposition of extracellular Aβ plaques. Oxidative load induces the production of elevated amounts of end-products of lipid peroxidation, various different oxidized proteins, and oxidative alterations in both nuclear and mitochondrial DNA. Abbreviations: Aβ, amyloid beta; AD, Alzheimer’s disease; Ca2+, calcium; H2O2, hydrogen peroxide; ROS, reactive oxygen species.
